A KEGG ortholog group

Reactions catalysed
* Lipid IVB + H2O <=> Deacyl-lipid IVB + (R)-3-Hydroxymyristic acid (R12198)
* 2,3,2'3'-Tetrakis(3-hydroxytetradecanoyl)-D-glucosaminyl-1,6-beta-D-glucosamine 1,4'-bisphosphate + H2O <=> Deacyl-lipid IVA + (R)-3-Hydroxymyristic acid (R12199)

Pathways
* Lipopolysaccharide biosynthesis (map00540)

Functional classification
* KEGG Orthology (KO) > Brite Hierarchies > Protein families: metabolism > Lipopolysaccharide biosynthesis proteins
* Lipopolysaccharide biosynthesis proteins > Lipid A

This ortholog is lipid A 3-O-deacylase.
KEGG ortholog K12976
Symbol: pagL
EC: 3.1.1.-

Genes in model organisms
* Pseudomonas aeruginosa PAO1: pagL

References
* Ernst RK et al. The Pseudomonas aeruginosa lipid A deacylase: selection for expression and loss within the cystic fibrosis airway. J Bacteriol 188:191-201 (2006) doi:10.1128/JB.188.1.191-201.2006
* Geurtsen J et al. Dissemination of lipid A deacylases (pagL) among gram-negative bacteria: identification of active-site histidine and serine residues. J Biol Chem 280:8248-59 (2005) doi:10.1074/jbc.M414235200
